EC 5.4.99.28: tRNA pseudouridine(32) synthase

Reaction catalysed:
- uridine(32) in tRNA = pseudouridine(32) in tRNA
Other names: pseudouridine synthase RluA
Comments:
- The dual-specificity enzyme also catalyzes the formation of pseudouridine(746) in 23S rRNA. cf. EC 5.4.99.29.
Class: Isomerases (EC 5.-.-.-) > Intramolecular transferases (EC 5.4.-.-) > Transferring other groups (EC 5.4.99.-)
Rhea reactions: uridine(32) in tRNA = pseudouridine(32) in tRNA (RHEA:42544)
Cofactors recorded on its proteins: Zn(2+) (1)
Pathways recorded on its proteins:
- Cofactor biosynthesis; riboflavin biosynthesis; 5-amino-6-(D-ribitylamino)uracil from GTP (1)

Swiss-Prot proteins (17 in 16 organisms):
- Escherichia coli (strain K12): rluA (P0AA37)
- Escherichia coli O157:H7: rluA (Q8XA10)
- Escherichia coli O6:H1 (strain CFT073 / ATCC 700928 / UPEC): rluA (Q8FL93)
- Haemophilus ducreyi (strain 35000HP / ATCC 700724): rluA (P59831)
- Haemophilus influenzae (strain ATCC 51907 / DSM 11121 / KW20 / Rd): rluA (P44782)
- Homo sapiens (Human): RPUSD2 (Q8IZ73)
- Mus musculus (Mouse): Rpusd2 (Q149F1)
- Pasteurella multocida (strain Pm70): rluA (Q9CK02)
- Saccharomyces cerevisiae (strain ATCC 204508 / S288c) (Baker's yeast): PUS9 (Q12069), RIB2 (Q12362)
- Salmonella typhi: rluA (Q8Z9J5)
- Salmonella typhimurium (strain LT2 / SGSC1412 / ATCC 700720): rluA (Q8ZRV9)
- Shigella flexneri: rluA (P0AA38)
- Vibrio cholerae serotype O1 (strain ATCC 39315 / El Tor Inaba N16961): rluA (Q9KP71)
- Vibrio parahaemolyticus serotype O3:K6 (strain RIMD 2210633): rluA (Q87LD3)
- Vibrio vulnificus (strain CMCP6): rluA (Q8DCG0)
- Yersinia pestis: rluA (Q8ZIK1)
